Relations of Homo sapiens MIR3692 in Comparative Toxicogenomics Database, through Pathway Commons

MIR3692 is affected by bisphenol A [PMID 31601247]; fulvestrant [PMID 31601247].